Type: synthetic organic

Targets:
- ABL proto-oncogene 1, non-receptor tyrosine kinase [ABL1] (inhibitor, inhibition; pIC50 7.8; human; PMID 19541823)
- aurora kinase A [AURKA] (inhibitor, inhibition; pIC50 7.3; human; PMID 19541823)
- aurora kinase B [AURKB] (inhibitor, inhibition; pIC50 7.3; human; PMID 19541823)
- fms related receptor tyrosine kinase 3 [FLT3] (inhibitor, inhibition; pKd 7.8; human; PMID 22037378)
- fms related receptor tyrosine kinase 3 [FLT3] (inhibitor, inhibition; pIC50 8.2; human; PMID 19541823)

Ligand: KW-2449